Pathway figure: Phenylalanine/tyrosine metabolic pathway
Paper: Expression of tyrosine pathway enzymes in mice demonstrates that homogentisate 1,2‐dioxygenase deficiency in the liver is responsible for homogentisic acid‐derived ochronotic pigmentation. Peter J. M. Wilson, et al. JIMD Rep. 2021 Mar;58(1):52-60. PMC7932868, FIGURE 1
Automatic matches of the figure's words to Homo sapiens gene names (unchecked): TH, TYR, HPD, HGD

Caption: Phenylalanine/tyrosine metabolic pathway. 4‐hydroxyphenylpyruvate dioxygenase (4‐HPPD) and homogentisate 1,2‐dioxygenase (HGD) are involved in the metabolism of tyrosine to fumaric acid. Tyrosine hydroxylase (TH) is involved in the process of converting tyrosine to catecholamines and tyrosinase (TYR) in melanin production. The pathway to ochronotic pigment is shown (dashed arrows). Enzymes are in italics
